A lipid-related gene of Danio rerio (LIPID MAPS Proteome Database).

GO function: alkylglycerone-phosphate synthase activity (IEA); flavin adenine dinucleotide binding (IEA); UDP-N-acetylmuramate dehydrogenase activity (IEA)
GO process: lipid biosynthetic process (IEA)
Domains: Alkyldihydroxyacetonephosphate synthase; CO dehydrogenase flavoprotein-like, FAD-binding, subdomain 2; FAD linked oxidase, N-terminal; FAD-binding, type 2; FAD-binding, type 2, subdomain 1; FAD-linked oxidase, C-terminal; FAD-linked oxidase-like, C-terminal

This is agps, alkylglycerone phosphate synthase (Danio rerio).